# Vibecotamab (USAN/INN)
KEGG drug D11841

Properties:
* Formula: C5629H8669N1503O1738S38
* Exact mass: 126345.5557
* Mol weight: 126423.63
* Type: Peptide Bispecific antibody
* Sequence: (A chain) QVQLQQSGAE VKKPGASVKV SCKASGYTFT DYYMKWVKQS HGKSLEWMGD IIPSNGATFY NQKFKGKATL TVDRSTSTAY MELSSLRSED TAVYYCARSH LLRASWFAYW GQGTLVTVSS ASTKGPSVFP LAPSSKSTSG GTAALGCLVK DYFPEPVTVS WNSGALTSGV HTFPAVLQSS GLYSLSSVVT VPSSSLGTQT YICNVNHKPS DTKVDKKVEP KSCDKTHTCP PCPAPPVAGP SVFLFPPKPK DTLMISRTPE VTCVVVDVKH EDPEVKFNWY VDGVEVHNAK TKPREEEYNS TYRVVSVLTV LHQDWLNGKE YKCKVSNKAL PAPIEKTISK AKGQPREPQV YTLPPSREEM TKNQVSLTCD VSGFYPSDIA VEWESDGQPE NNYKTTPPVL DSDGSFFLYS KLTVDKSRWE QGDVFSCSVM HEALHNHYTQ KSLSLSPGK (B chain) DFVMTQSPDS LAVSLGERAT INCKSSQSLL NTGNQKNYLT WYQQKPGQPP KLLIYWASTR ESGVPDRFTG SGSGTDFTLT ISSLQAEDVA VYYCQNDYSY PYTFGGGTKL EIKRTVAAPS VFIFPPSDEQ LKSGTASVVC LLNNFYPREA KVQWKVDNAL QSGNSQESVT EQDSKDSTYS LSSTLTLSKA DYEKHKVYAC EVTHQGLSSP VTKSFNRGEC (C chain) EVQLVESGGG LVQPGGSLRL SCAASGFTFS TYAMNWVRQA PGKGLEWVGR IRSKYNNYAT YYADSVKGRF TISRDDSKNT LYLQMNSLRA EDTAVYYCVR HGNFGDSYVS WFAYWGQGTL VTVSSGKPGS GKPGSGKPGS GKPGSQAVVT QEPSLTVSPG GTVTLTCGSS TGAVTTSNYA NWVQQKPGKS PRGLIGGTNK RAPGVPARFS GSLLGGKAAL TISGAQPEDE ADYYCALWYS NHWVFGGGTK LTVLEPKSSD KTHTCPPCPA PPVAGPSVFL FPPKPKDTLM ISRTPEVTCV VVDVKHEDPE VKFNWYVDGV EVHNAKTKPR EEQYNSTYRV VSVLTVLHQD WLNGKEYKCK VSNKALPAPI EKTISKAKGQ PREPQVYTLP PSREQMTKNQ VKLTCLVKGF YPSDIAVEWE SNGQPENNYK TTPPVLDSDG SFFLYSKLTV DKSRWQQGNV FSCSVMHEAL HNHYTQKSLS LSPGK (Disulfide bridge: A22-A96, A147-A203, A223-B220, A229-C265, A232-C268, A263-A323, A369-A427, B23-B94, B140-B200, C22-C98, C167-C235, C299-C359, C405-C463)

Efficacy:
* Antineoplastic, Immunomodulator

Targets:
* IL3RA (CD123)
* CD3E

Pathways of the targets:
* Hematopoietic cell lineage (hsa04640)

Classification:
* Target-based classification of drugs > Cytokines and receptors > Cytokine receptors > Interleukin receptors > IL3RA (CD123)
* Target-based classification of drugs > Cell surface molecules and ligands > Other cell surface molecules > CD molecules > CD3E

Cross-references:
* CAS: 2138442-13-2
* PubChem: 433774516
